A KEGG ortholog group

Reactions catalysed
  L-Glutamate <=> L-Glutamate 5-semialdehyde (R13554)

Pathways
  Carbapenem biosynthesis (map00332)

The ortholog described above: thienamycin biosynthesis protein ThnO
KEGG ortholog K18539
Symbol: thnO

Cross-references
  COG: COG1012

References
  Rodriguez M et al. Mutational analysis of the thienamycin biosynthetic gene cluster from Streptomyces cattleya. Antimicrob Agents Chemother 55:1638-49 (2011) doi:10.1128/AAC.01366-10
  Nunez LE et al. The biosynthetic gene cluster for the beta-lactam carbapenem thienamycin in Streptomyces cattleya. Chem Biol 10:301-11 (2003) doi:10.1016/S1074-5521(03)00069-3
